Text mining of the figure suggests these Homo sapiens genes: MAPK1, CNTFR, PIK3R4, MAPK3, AKT2, PIK3R5, AKT1, PIK3CA, PIK3R6, PIK3CB, TYK2, PIK3CD, JAK1, AKT3, JAK2, JAK3, STAT3, PIK3R3, IL27RA, PIK3CG, MAP2K2, MAP2K1

Caption: . Schematic diagram of the humanin-mediated signaling pathway and its biological functions.
Paper: The mitochondrial-derived peptide humanin activates the ERK1/2, AKT, and STAT3 signaling pathways and has age-dependent signaling differences in the hippocampus. Su-Jeong Kim, et al. Oncotarget. 2016 Jul 26;7(30):46899-46912. PMC5216912, F7
Pathway figure: Mitochondrial-derived peptide humanin activates the ERK1/2, AKT, and STAT3 signaling pathways and has age-dependent signaling differences in the hippocampus
